STRBP (spermatid perinuclear RNA binding protein)
Signalling relations curated in SPIKE. Organism: Homo sapiens.

- Upstream: MYC inhibits (-) STRBP by transcription regulation. MYC putative target genes [Zeller 2006, PMID 17093053]
- Interacts with: RBPMS (IP) [PMID 16189514, 16713569]; THAP1 (IP) [PMID 16189514, 16713569]